Reaction: nitrocefin + H2O = Substituted beta-amino acid
Not balanced or not checked.
Compounds:
- nitrocefin (MNXM1371350; metacycM:CPD-9234), C21H15N4O8S2, charge -1, SMILES O=C(CC1=CC=CS1)N[C@@H]1C(=O)N2C(C(=O)[O-])=C(/C=C/C3=CC=C([N+](=O)[O-])C=C3[N+](=O)[O-])CS[C@H]12
- H2O (WATER; mnx:WATER), H2O, charge 0, SMILES [H]O[H]
- Substituted beta-amino acid (MNXM740674; sabiorkM:6865)

The same reaction in each source database:
- SABIO-RK: H2O + Nitrocefin = Substituted beta-amino acid

Names: beta-lactamase
EC numbers: 3.5.2.6 (beta-lactamase)
Source identifiers: SABIO-RK 6530
MetaNetX MNXR132778
